Imam2013 - Metabolic network in Rhodobacter sphaeroides (iRsp1140) (BioModels MODEL1304240000): Amino acid metabolism
Organism: Cereibacter sphaeroides
1 reaction and 3 genes.

1. Glycyl-L-Proline dipeptidase
   Glycyl-L-Proline + H2O → Glycine + L-Proline  (cytosol)
   Genes: RSP_1982 or RSP_1379 or RSP_2899

Genes: RSP_1982, RSP_1379, RSP_2899